Reaction: 1 Acyl sn glycerol 3 phosphate L major + 100 NADP(+) = Glycerone phosphate L major + 100 NADPH
Not balanced or not checked.
Compounds:
- 1 Acyl sn glycerol 3 phosphate L major (MNXM1091646; biggM:1ag3p_LM)
- NADP(+) (MNXM5; chebi:58349), C21H25N7O17P3, charge -3, SMILES NC(=O)C1=CC=C[N+]([C@@H]2O[C@H](COP(=O)([O-])OP(=O)([O-])OC[C@H]3O[C@@H](N4C=NC5=C4N=CN=C5N)[C@H](OP(=O)([O-])[O-])[C@@H]3O)[C@@H](O)[C@H]2O)=C1
- Glycerone phosphate L major (MNXM1091647; biggM:1agly3p_LM)
- NADPH (MNXM738702; chebi:57783), C21H26N7O17P3, charge -4, SMILES NC(=O)C1=CN([C@@H]2O[C@H](COP(=O)([O-])OP(=O)([O-])OC[C@H]3O[C@@H](N4C=NC5=C4N=CN=C5N)[C@H](OP(=O)([O-])[O-])[C@@H]3O)[C@@H](O)[C@H]2O)C=CC1

The same reaction in each source database:
- BiGG: Nicotinamide adenine dinucleotide phosphate + 0.01 1 Acyl sn glycerol 3 phosphate  L major  C2070H3762O700P100 = H+ + Nicotinamide adenine dinucleotide phosphate - reduced + 0.01 Glycerone phosphate  L major  C2070H3562O700P100

Names: Acyldihydroxyacetonephosphate reductase (L. major)

Source identifiers: BiGG ADHAPRg_LM
MetaNetX MNXR154418
